Data on one enzyme class from the literature (BRENDA) (part 5 of 6)

Post-translational modification:
- no glycoprotein; Rattus norvegicus [Moffa 1970]

Variants:
- 3-deoxyglucosone dehydrogenase activity is undetectable in tissues from ALDH1A1-/- mice; Mus musculus [Collard 2007]
- Raldh1-/- null mutant mice show retinol clearance reduced by 7%, mutant mice are viable and fertile, and show no obvious defects, overview; Mus musculus [BRENDA reference 656159]
- Rdh12-/- mice are viable, develop normally, and can not be distinguished from heterozygous or wild-type littermates by mere observation. Rdh12 knockout mice exhibit grossly normal retinal histology at 10 months of age. Lipid peroxidation products and other measures of oxidative stress are not elevated in Rdh12-/- animals. Rdh12-/- and wild-type mice show approximately equivalent expression of the visual cycle genes Rdh5, Rpe65, Lrat, Cralbp, Crbp, Irbp, Rho, and Abcr. There is also no change in the expression of other Rdh isoforms expressed in photoreceptors, including Rdh8 (prRdh), Rdh11, Rdh13, Rdh14, and retSDR1; Mus musculus [Kurth 2007]
- construction of isozyme type-3 knock-out mice with suppressed retinoic acid biosynthesis, showing malformations restricted to ocular and nasal regions and choanal atresia, i.e. CA, leading to respiratory distress and death of mutant mice after birth, overview; Mus musculus [Dupe 2003]
- construction of recombinant chimeric enzymes exchanging parts of the enzyme by sequences of the phenobarbital-induced aldehyde dehydrogenase from rat, and vice versa, the chimeric enzymes show altered substrate specificity towards 9-cis- or all-trans-retinal, overview; Rattus norvegicus [Montplaisir 2002]
- ectopic expression of ALDH1A1 decreases the intracellular NAD+/NADH ratio, while knockout of ALDH1A1 increases the NAD+/NADH ratio. Simultaneous knockout of ALDH1A1 and its isozyme ALDH3A1 (EC 1.2.1.5) in lung cancer cell line NCI-H460 inhibits tumor growth in a xenograft model. Moreover, the ALDH1A1 mutants that retain their GSH/DHLA-dependent NAD+ reduction activity and lose their aldehyde-dehydrogenase activity are able to decrease the NAD+/NADH ratio and to rescue the impaired growth of ALDH1A1/3A1 double knockout tumor cells. H-1299 cells expressing C302A, E107G, and I304K mutant forms of ALDH1A1 lack aldehyde-dehydrogenase activity; Homo sapiens [Wang 2017]
- C301A (site-directed mutagenesis, catalytic residue mutation, reduced activity compared to the wild-type enzyme); Mus musculus [Bordelon 2004]
- C302A (site-directed mutagenesis of catalytic active center residue, the mutant ALDH1A1 loses both activities); Homo sapiens [Wang 2017]
- C303A (site-directed mutagenesis of catalytic active center residue, the mutant ALDH1A1 loses both activities); Homo sapiens [Wang 2017]
- C456A (site-directed mutagenesis of a cysteine residue outside the active center, the mutation has no effect on both the aldehyde-dehydrogenase activity and the GSH/DHLA-dependent NAD+-reduction activity); Homo sapiens [Wang 2017]
- E107G (site-directed mutagenesis, mutation of a residue that contributes to conformational integrity, the mutant loses its aldehyde-dehydrogenase activity, yet completely retains its GSH/DHLA-dependent NAD+-reduction activity); Homo sapiens [Wang 2017]
- F471L (mutant); Mus musculus [Graham 2006]
- G246A/G251A (site-directed mutagenesis of NAD+-binding sites, the mutant ALDH1A1 loses both the aldehyde-dehydrogenase activity and the GSH/DHLA-dependent NAD+-reduction activity); Homo sapiens [Wang 2017]
- I304K (site-directed mutagenesis, the mutant loses its aldehyde-dehydrogenase activity); Homo sapiens [Wang 2017]
- K127A (site-directed mutagenesis, the mutant shows reduced activity with retinoic acid compared to the wild-type enzyme); Homo sapiens [Bchini 2013b]
- K127A (the mutant shows reduced activity compared to the wild type enzyme); Homo sapiens [Bchini 2013a]
- L459F/N460G (site-directed mutagenesis, inactive mutant, still able to bind the cofactor NAD+); Mus musculus [Bordelon 2004]
- N120A (site-directed mutagenesis, the mutant shows reduced activity with retinoic acid compared to the wild-type enzyme); Homo sapiens [Bchini 2013b]
- N120A (the mutant shows reduced activity compared to the wild type enzyme); Homo sapiens [Bchini 2013a]
- T1411C (mutant); Mus musculus [Graham 2006]
- W178E/I304K (site-directed mutagenesis, mutation of aldehyde binding residues W178 and I304, the mutant loses its aldehyde-dehydrogenase activity, yet completely retains its GSH/DHLA-dependent NAD+-reduction activity); Homo sapiens [Wang 2017]
- Y296A (site-directed mutagenesis, the mutant shows reduced activity with retinoic acid compared to the wild-type enzyme); Homo sapiens [Bchini 2013b]
- Y296A (the mutant shows reduced activity compared to the wild type enzyme); Homo sapiens [Bchini 2013a]
- Y296V (site-directed mutagenesis, the mutant shows reduced activity with retinoic acid compared to the wild-type enzyme); Homo sapiens [Bchini 2013b]
- Y296V (the mutant shows reduced activity compared to the wild type enzyme); Homo sapiens [Bchini 2013a]

Subunits:
- x * 54407, calculation from nucleotide sequence; Elephantulus edwardii [Bateman 2003]
- x * 55000, SDS-PAGE; Mus musculus, Rattus norvegicus [Gagnon 2002, Bhat 1998]
- x * 55000, recombinant detagged isozyme type-1, SDS-PAGE; Mus musculus [Gagnon 2003]
- x * 55000, recombinant detagged isozyme type-2, SDS-PAGE; Mus musculus [Gagnon 2002]
- x * 55000, recombinant enzyme, SDS-PAGE; Rattus norvegicus [Montplaisir 2002]
- x * 55000-60000, SDS-PAGE; Galegeeska rufescens [Graham 1996]
- x * 60000, SDS-PAGE; Homo sapiens [Wang 2017]
- x * about 50000, SDS-PAGE; Homo sapiens [Bui 2021]
- homotetramer (4 * 55000, SDS-PAGE); Rattus norvegicus [Wang 1996, Zhao 1996, Posch 1992]
- tetramer (4 * 54600); Homo sapiens [Sladek 2003]
- tetramer (4 * 54700, calculation from nucleotide sequence); Homo sapiens [Sladek 2003]
- trimer (3 * 53000, SDS-PAGE); Rattus norvegicus [Labrecque 1993]

Molecular weight:
- 140000 Da (standard deviation 3500, gel filtration); Rattus norvegicus [Labrecque 1993]
- 214000 Da (gel filtration); Rattus norvegicus [Posch 1992]
- 36000 Da (immunoblotting); Homo sapiens [Belyaeva 2008]
- 53000 Da (3 * 53000, SDS-PAGE); Rattus norvegicus [Labrecque 1993]
- 54407 Da (x * 54407, calculation from nucleotide sequence); Elephantulus edwardii [Bateman 2003]
- 54600 Da (4 * 54600); Homo sapiens [Sladek 2003]
- 54700 Da (4 * 54700, calculation from nucleotide sequence); Homo sapiens [Sladek 2003]
- 55000 Da (4 * 55000, SDS-PAGE); Rattus norvegicus [Wang 1996, Zhao 1996, Posch 1992]
- 55000 Da (SDS-PAGE); Mus musculus, Rattus norvegicus [Sima 2009, Fujiwara 2009]
- 55000 Da (Western blot analysis); Rattus norvegicus [Kern 2007]
- 55000 Da (determined by SDS-PAGE); Mus musculus [Sima 2009]
- 55000 Da (sequence analysis); Homo sapiens [Collard 2007]
- 55000 Da (x * 55000, SDS-PAGE); Mus musculus, Rattus norvegicus [Gagnon 2002, Bhat 1998]
- 55000 Da (x * 55000, recombinant detagged isozyme type-1, SDS-PAGE); Mus musculus [Gagnon 2003]
- 55000 Da (x * 55000, recombinant detagged isozyme type-2, SDS-PAGE); Mus musculus [Gagnon 2002]
- 55000 Da (x * 55000, recombinant enzyme, SDS-PAGE); Rattus norvegicus [Montplaisir 2002]
- 58000 Da (SDS-PAGE, recombinant protein); Xenopus laevis [Rahman 2006]
- 80000 Da (thin layer chromatography, gel filtration); Rattus norvegicus [Moffa 1970]

pH optimum:
- 7.2 (about, assay at); Rattus norvegicus [Montplaisir 2002]
- 7.5 (assay at); Homo sapiens [Buchman 2017]
- 7.7 (in 0.1 M sodium phosphate buffer, rather broad pH curve with pH-otimum at approximately pH 7.7); Rattus norvegicus [Moffa 1970]
- 7.8 (recombinant isozyme type-1 exhibits 2 pH-optima at pH 7.8 and pH 9.4 with substrates all-trans-retinal and 9-cis-retinal, respectively); Mus musculus [Gagnon 2003]
- 8 (assay at); Homo sapiens [Jimenez 2019]
- 8.5 (activity assay); Mus musculus [Graham 2006, Sima 2009]
- 8.5 (assay at); Mus musculus, Rattus norvegicus, Homo sapiens [Bordelon 2004, Bchini 2013b]
- 9 (all-trans-retinal oxidation); Mus musculus [Gagnon 2002]
- 9 (recombinant isozyme type-2); Mus musculus [Gagnon 2002]
- 9.4 (recombinant isozyme type-1 exhibits 2 pH-optima at pH 7.8 and pH 9.4 with substrates all-trans-retinal and 9-cis-retinal, respectively); Mus musculus [Gagnon 2003]

pH range:
- 7.1-9; Homo sapiens [Collard 2007]
- 7.5-9 (exhibits a broad pH optimum); Rattus norvegicus [Penzes 1997]
- 8.4-8.6 (on chromatofocusing column, major activity peak is eluted at pH range 8.4-8.6); Rattus norvegicus [Labrecque 1993]

Temperature optimum:
- 25 assay at; Homo sapiens [Ma 2020]
- 25 °C (all retinal isomer substrates are converted to respective retinoic acids more efficiently compared to 37°C, might be due to instability of substrates at 37°C); Mus musculus [Gagnon 2002]
- 25 °C (assay at); Mus musculus, Rattus norvegicus, Homo sapiens [Gagnon 2003, Montplaisir 2002, Bordelon 2004, Bchini 2013b, Jimenez 2019, Buchman 2017]
- 25 °C (assay at, recombinant isozyme type-2, probably higher activity than at 37°C due to higher stability of the substrates at 25°C); Mus musculus [Gagnon 2002]
- 30 °C (assay at); Homo sapiens [Wang 2017]
- 37 °C (activity assay); Mus musculus [Graham 2006, Sima 2009]
- 37 °C (assay at); Rattus norvegicus [Mey 2003]
- 37 °C (assay at 37°C); Rattus norvegicus [Moffa 1970]

Temperature range:
- 25-37 °C (lower activity at 37°C is also due to instability of the substrates); Mus musculus [Gagnon 2002]

pI:
- 4.9 (about); Homo sapiens [Sladek 2003]
- 5.8-7.2 (Coomassie brilliant blue staining); Mus musculus [Shimazaki 2007]

Stability:
- dialysis against distilled water, several hours, about 29% loss of activity; Rattus norvegicus [Moffa 1970]
- DTT stabilizes isozyme type-2; Mus musculus [Gagnon 2002]
- quite unstable during extensive freezing and thawing; Rattus norvegicus [Moffa 1970]

Storage:
- -70°C, 20 mM Hepes, 2 mM DTT, 150 mM KCl, 15% glycerol, pH 8; Rattus norvegicus [Penzes 1997]
- -70°C, at concentration of 0.078 mg/ml, 15% glycerol, stable for three months; Rattus norvegicus [Labrecque 1993]
- -80°C; Homo sapiens [Belyaeva 2008]
- dilution (1:5) with 100 mM phosphate buffer often results in loss of 80-90% of specific activity; Rattus norvegicus [Labrecque 1993]

Crystal structure:
- hanging drop vapor diffusion; Elephantulus edwardii [Bateman 2003]
- purified enzyme in complex with inhibitors 2,3,5-trimethyl-6-[3-oxo-3-(piperidin-1-yl)propyl]-7H-furo[3,2-g][1]benzopyran-7-one, 7-(diethylamino)-4-methyl-2H-1-benzopyran-2-one, and 3-benzyl-4-methyl-2-oxo-2H-1-benzopyran-7-yl methanesulfonate, X-ray diffraction structure determination and analysis at 1.70-2.05 A resolution; Homo sapiens [Buchman 2017]
- purified recombinant BcALDH alone and in complex with NAD+ and NADP+ cofactors, sitting drop vapour diffusion method, mixing of 10 mg/ml protein in 25 mM Tris, pH 7.5, 15 mM NaCl, and 3 mM 2-mercaptoethanol, with crystallization solution containing 0.15 M DL-malic acid, pH 7.0, and 18% PEG 3350 w/v, at 14°C, 1 week, X-ray diffraction structure determination and analysis at 2.0-2.6 A resolution, molecular replacement using human ALDH2 structure (PDB ID 4FR8) as the search model, modeling. The apo-BcALDH structure contains four protomers in the asymmetric unit; Bacillus cereus [Jung 2017]
- recombinant isozyme type-2 mutant L459F/N460G in complex with NAD+ and in absence of substrate, hanging drop vapour diffusion method, 7.6 mg/ml enzyme with 2 mM NAD+ and about 14 mg/ml retinol, 0.002 ml protein solution plus equal volume of well solution containing 7% PEG 6000, 2% 2-methyl-2,4-pentanediol, and 0.1 M Tris, pH 7.5, X-ray diffraction structure determination and analysis at 3.3 A resolution; Mus musculus [Bordelon 2004]

Cloning:
- cloned into the pET28a vector. Expressed in Sf9 cells as a fusion with the C-terminal His6 tag; Homo sapiens [Belyaeva 2008]
- expressed in COS-1 cells; Mus musculus [Huq 2006]
- expressed in Escherichia coli BL21(DE3) cells as His-tagged enzyme; Mus musculus [Sima 2009]
- expressed in Escherichia coli C41(DE3) cells; Homo sapiens, Rattus norvegicus [Bchini 2013a]
- expressed in Escherichia coli Rosetta(DE3) cells; Homo sapiens [Bui 2021]
- expressed in HEK-293 cells; Gallus gallus, Homo sapiens [BRENDA reference 762796]
- expression in Escherichia coli; Rattus norvegicus [Montplaisir 2002]
- expression in Escherichia coli BL21 (DE3) as His-tag fusion protein; Xenopus laevis [Rahman 2006]
- expression of isozyme type-1 in Escherichia coli strain BL21(DE3) as N-terminally fusion protein to glutathione-S-transferase; Mus musculus [Gagnon 2003]
- expression of isozyme type-2 in Escherichia coli strain BL21(DE3) as N-terminally fusion protein to glutathione-S-transferase; Mus musculus [Gagnon 2002]
- expression of xCTBP/xALDH1 in Escherichia coli; Xenopus laevis [Yamauchi 2002]
- functional expression of wild-type and chimeric mutant enzymes in Escherichia coli strain BL21(DE3); Rattus norvegicus [Montplaisir 2002]
- gene Aldh1a1, quantitative reverse transcription PCR enzyme expression analysis; Rattus norvegicus [Ito 2014]
- gene ALDH1A1, recombinant expression of His-tagged enzyme in Escherichia coli strain BL21(DE3)pLys; Homo sapiens [Jimenez 2019]
- gene ALDH1A1, recombinant expression of N-terminally His-tagged wild-type and mutant enzymes in Escherichia coli strain C41(DE3); Homo sapiens [Bchini 2013b]
- gene ALDH1A2, recombinant expression of N-terminally His-tagged enzyme in Escherichia coli strain C41(DE3); Rattus norvegicus [Bchini 2013b]
- into the cloning vector pGEM-T Easy and subcloned into the expression vector pET14b; Mus musculus [Graham 2006]
- into the pGEM-T easy vector, 396-1002; Rattus norvegicus [Fujiwara 2006]
- into the pGEM-T easy vector, bp 1488-2079; Rattus norvegicus [Fujiwara 2006]
- into the pGEM-T easy vector, bp 935-1485; Rattus norvegicus [Fujiwara 2006]
- into the pKO-V901 plasmid; Mus musculus [Kurth 2007]
- into the vector pET28a for expression in Escherichia coli BL21DE3 cells; Mus musculus [Sima 2009]
- ligated into a pCMV5 expression vector and overexpressed in HEK-293 cells; Homo sapiens [Collard 2007]
- overexpression of wild-type and mutant isozyme type-2 in Escherichia coli strain Bl21(DE3); Mus musculus [Bordelon 2004]
- recombinant H1299 cells expressing C302A, E107G, and I304K mutant forms of ALDH1A1 lack aldehyde-dehydrogenase activity; Homo sapiens [Wang 2017]
- recombinant in Escherichia coli (pLysS cells); Galegeeska rufescens [Graham 1996]
- recombinant in Escherichia coli BL21(DE3); Rattus norvegicus, Mus musculus [Lamb 1998, Gagnon 2002]
- recombinant tagged enzyme expression in Escherichia coli strain ER2566; Bacillus cereus [Jung 2017]

Purification:
- after recombinant production in Escherichia coli BL-21DE3; Rattus norvegicus, Mus musculus [Lamb 1998, Gagnon 2002]
- by gel filtration, more than 400fold with a yield of about 1%, to near homogeneity; Homo sapiens [Collard 2007]
- Ni-affinity chromatography; Xenopus laevis [Rahman 2006]
- Ni-NTA column chromatography; Mus musculus [Sima 2009]
- Ni2+-NTA chelating Sepharose column chromatography; Homo sapiens [BRENDA reference 763752]
- nickel chelating resin column chromatography and Superdex 200 gel filtration; Homo sapiens [Bui 2021]
- nickel-Sepharose column chromatography and Q-Sepharose column chromatography; Homo sapiens, Rattus norvegicus [Bchini 2013a]
- on a Ni-NTA column; Mus musculus [Sima 2009]
- partially by isoelectric focusing; Rattus norvegicus [Mey 2003]
- purification of the enzyme(s) responsible for the GSH/DHLA-dependent NAD+ reduction activity from large-scale cell cultures, native enzyme from EKVX lung cancer cells by ultracentrifugation of crude cell extract and anion echange chromatography, hydrophobic interaction and hydroxyapatite chromatography, followed by gel filtration and another different step of anion exchange chromatography; Homo sapiens [Wang 2017]
- RDH13-His6 purified by Ni2+ affinity chromatography, to homogeneity; Homo sapiens [Belyaeva 2008]
- recombinant His-tagged enzyme from Escherichia coli strain BL21(DE3)pLys by nickel affinity chromatography; Homo sapiens [Jimenez 2019]
- recombinant isozyme type-1 as fusion protein from Escherichia coli by GST-affinity chromatography, cleavage by thrombin to eliminate the fusion tag; Mus musculus [Gagnon 2003]
- recombinant isozyme type-2 as fusion protein from Escherichia coli by GST-affinity chromatography, cleavage by thrombin to eliminate the fusion tag; Mus musculus [Gagnon 2002]
- recombinant N-terminally His-tagged enzyme from Escherichia coli strain C41(DE3) by nickel affinity chromatography; Rattus norvegicus [Bchini 2013b]
- recombinant N-terminally His-tagged wild-type and mutant enzymes from Escherichia coli strain C41(DE3) by nickel affinityy chromatography; Homo sapiens [Bchini 2013b]
- recombinant tagged enzyme from Escherichia coli strain ER2566 by metal chelating affinity chromatography, desalting gel filtration, and dialysis; Bacillus cereus [Jung 2017]
- recombinant wild-type and mutant isozyme type-2 from Escherichia coli strain Bl21(DE3), no usage of His-tag since it may influence the enzyme activity; Mus musculus [Bordelon 2004]
- using a nickel-chelating Sepharose and a S300 HR gel-filtration column; Mus musculus [Graham 2006]

Application:
- RDH13 is significantly different from related RDH11, RDH12 and RDH14 in that it is targeted to the mitochondria, but at the same time, RDH13 is very similar to the members of the RDH11-14 cluster of short-chain dehydrogenases/reductases in terms of its substrate and cofactor preferences. It may function to protect mitochondria against oxidative stress associated with the highly reactive retinaldehyde produced from dietary beta-carotene; Homo sapiens [Belyaeva 2008]
- Raldh3 is a zebrafish ortholog of mammalian Raldh3. The predicted protein encoded by zebrafish raldh3 exhibits 70.0% amino acid identity with mouse Raldh3; Danio rerio [Liang 2008]
- Raldh4 is a zebrafish ortholog of mammalian Raldh4. The predicted protein encoded by zebrafish raldh4 exhibits 73.5% amino acid identity with mouse Raldh4; Danio rerio [Liang 2008]
- similar localization of Rdh12 and RDH12 proteins in mouse and human photoreceptors, respectively, which may indicate an analogous physiological role of the enzymes in both species; Homo sapiens [Kurth 2007]
- degradation (ALDH1A1 appears to be the major if not the only enzyme responsible for the oxidation of 3-deoxyglucosone to 2-keto-3-deoxygluconate); Mus musculus [Collard 2007]
- degradation (urinary excretion of 2-keto-3-deoxygluconate amounts to 16.7 micromol/g creatinine in humans, indicating that 3-deoxyglucosone may be quantitatively a more important substrate than retinaldehyde for ALDH1A1); Homo sapiens [Collard 2007]
- diagnostics (ALDH1A1 is rapidly gaining importance as a stem cell marker); Rattus norvegicus [Ito 2014]
- medicine (RALDH1 is a negative regulator of allergic inflammation); Mus musculus [Goswami 2009]
- medicine (activity of any one isoform is not rate limiting in the visual response); Mus musculus [Kurth 2007]
- medicine (retinoic acid down-regulates aldehyde dehydrogenase and increases cytotoxicity of 4-hydroperoxycyclophosphamide and acetaldehyde in lung cancer cell lines); Homo sapiens [Moreb 2005]
- molecular biology (ALDH1A1 is rapidly gaining importance as a stem cell marker); Rattus norvegicus [Ito 2014]
- synthesis (the enzyme can be useful in the production of retinoic acid and related high-end products); Bacillus cereus [Jung 2017]

Enzyme: EC 1.2.1.36: retinal dehydrogenase.
Names used:
- see also EC 1.2.1.5; Bacillus cereus [Jung 2017]
- aldehyde dehydrogenase 1; Homo sapiens [Park 2017]
- aldehyde dehydrogenase 1A1; Xenopus laevis, Mus musculus, Homo sapiens [Rahman 2006, Collard 2007, Ma 2020, Wang 2017]
- aldehyde dehydrogenase 1A2; Homo sapiens [Ma 2020]
- aldehyde dehydrogenase 1A3; Homo sapiens [Ma 2020]
- ALDH 1A1; Homo sapiens [Sladek 2003]
- ALDH 1A2; Homo sapiens [Sladek 2003]
- ALDH class 1; Xenopus laevis [Rahman 2006]
- ALDH-1A1 (ambiguous); Homo sapiens [Moreb 2005]
- ALDH-3A1 (ambiguous); Homo sapiens [Moreb 2005]
- ALDH1; Xenopus laevis [Yamauchi 2002, Rahman 2006]
- ALDH1A1; Mus musculus, Xenopus laevis, Homo sapiens, Rattus norvegicus, Gallus gallus [BRENDA reference 656159, Rahman 2006, Collard 2007, Bchini 2013a, Bchini 2013b, Ito 2014, Ma 2020, BRENDA reference 762796, Bui 2021, Jimenez 2019, Buchman 2017, Wang 2017, Park 2017]
- Aldh1a2; Rattus norvegicus, Homo sapiens, Xenopus laevis, Gallus gallus [Everts 2005, Marchitti 2007, Kot-Leibovich 2009, Bchini 2013a, Bchini 2013b, Ma 2020, BRENDA reference 762796, Bui 2021, Jimenez 2019, Buchman 2017]
- Aldh1a2 (isozyme); Mus musculus [Alnouti 2008]
- Aldh1a3; Rattus norvegicus, Homo sapiens, Gallus gallus [Everts 2005, Ma 2020, BRENDA reference 762796, Bui 2021, Jimenez 2019, Buchman 2017, Park 2017]
- BcALDH; Bacillus cereus [Jung 2017]
- dehydrogenase/reductase member 3; Homo sapiens [Kirschner 2010]
- DHRS3; Homo sapiens [Kirschner 2010]
- ETA-crystallin; Elephantulus edwardii [Bateman 2003]
- NAD+-dependent aldehyde dehydrogenase; Homo sapiens [Ma 2020]
- NAD-dependent retinal dehydrogenase; Rattus norvegicus [Bchini 2013a]
- NAD-dependent retinal dehydrogenases; Homo sapiens, Rattus norvegicus [Bchini 2013a, Bchini 2013b]
- PB-RALDH; Rattus norvegicus [Montplaisir 2002]
- phenobarbital-induced aldehyde dehydrogenase; Rattus norvegicus [Montplaisir 2002]
- RALDH; Mus musculus, Rattus norvegicus, Homo sapiens [Duester 2003, Montplaisir 2002, Dupe 2003, Everts 2005, Bchini 2013b, Zhang 2015, Ito 2014, Farazuddin 2019]
- RALDH-1; Gallus gallus [Golz 2008]
- RALDH-3; Gallus gallus [Golz 2008]
- RalDH1; Mus musculus, Rattus norvegicus, Xenopus laevis, Homo sapiens [Gagnon 2003, Duester 2003, BRENDA reference 656159, Fujiwara 2006, Huq 2006, Ruehl 2006, Rahman 2006, Fujiwara 2007, Huang 2009, Goswami 2009, Elizondo 2009, Fujiwara 2009, Bchini 2013a, Bchini 2013b, Zhang 2015, Xu 2018, Ma 2020]
- RalDH1 (isoform); Rattus norvegicus, Gallus gallus, Homo sapiens [Wang 2011, BRENDA reference 762796, Bui 2021, BRENDA reference 763752]
- RalDH1 isoform; Mus musculus [Thangavelu 2019]
- RALDH1A1; Rattus norvegicus [Ito 2014]
- RALDH2; Mus musculus, Rattus norvegicus, Xenopus laevis, Homo sapiens [Gagnon 2002, Mey 2003, Duester 2003, Bordelon 2004, Fujiwara 2006, Molotkov 2005, Ribes 2006, Vermot 2006, Huq 2006, Ruehl 2006, Kern 2007, Ahrendt 2008, Huang 2009, Kot-Leibovich 2009, Bchini 2013a, Bchini 2013b, Ma 2020]
- RALDH2 (isoform); Rattus norvegicus, Homo sapiens, Gallus gallus [Wang 2011, BRENDA reference 762796, Bui 2021, BRENDA reference 763752]
- RALDH2 isoform; Mus musculus [Thangavelu 2019]
- RALDH3; Mus musculus, Rattus norvegicus, Danio rerio, Homo sapiens [Graham 2006, Fujiwara 2006, Liang 2008, Sima 2009, Huang 2009, Ma 2020]

References:
[Moffa 1970] Moffa, D.J.; Lotspeich, F.J.; Krause, R.F. Preparation and properties of retinal-oxidizing enzyme from rat intestinal mucosa (1970), J. Biol. Chem., 245, 439-447.
[Lamb 1998] Lamb, A.L.; Wang, X.; Napoli, J.L.; Newcomer, M.E. Purification, crystallization and preliminary X-ray diffraction studies of retinal dehydrogenase type II (1998), Acta Crystallogr. Sect. D, 54, 639-642.
[Gagnon 2002] Gagnon, I.; Duester, G.; Bhat, P.V. Kinetic analysis of mouse retinal dehydrogenase type-2 (RALDH2) for retinal substrates (2002), Biochim. Biophys. Acta, 1596, 156-162.
[Bhat 1998] Bhat, P.V.; Marcinkiewicz, M.; Li, Y.; Mader, S. Changing patterns of renal retinal dehydrogenase expression parallel nephron development in the rat (1998), J. Histochem. Cytochem., 46, 1025-1032.
[Penzes 1997] Penzes, P.; Wang, X.; Napoli, J.L. Enzymic characteristics of retinal dehydrogenase type I expressed in Escherichia coli (1997), Biochim. Biophys. Acta, 1342, 175-181.
[Labrecque 1993] Labrecque, J.; Bhat, P.V.; Lacroix, A. Purification and partial characterization of a rat kidney aldehyde dehydrogenase that oxidizes retinal to retinoic acid (1993), Biochem. Cell Biol., 71, 85-89.
[Graham 1996] Graham, C.; Hodin, J.; Wistow, G. A retinaldehyde dehydrogenase as a structural protein in a mammalian eye lens. Gene recruitment of beta-crystallin (1996), J. Biol. Chem., 271, 15623-15628.
[Wang 1996] Wang, X.; Penzes, P.; Napoli, J.L. Cloning of a cDNA encoding an aldehyde dehydrogenase and its expression in Escherichia coli. Recognition of retinal as substrate (1996), J. Biol. Chem., 271, 16288-16293.
[Zhao 1996] Zhao, D.; McCaffery, P.; Ivins, K.J.; Neve, R.L.; Hogan, P.; Chin, W.W.; Drager, U.C. Molecular identification of a major retinoic-acid-synthesizing enzyme, a retinaldehyde-specific dehydrogenase (1996), Eur. J. Biochem., 240, 15-22.
[Posch 1992] Posch, K.C.; Burns, R.D; Napoli, J.L. Biosynthesis of all-trans-retinoic acid from retinal. Recognition of retinal bound to cellular retinol binding protein (type I) as substrate by a purified cytosolic dehydrogenase (1992), J. Biol. Chem., 267, 19676-19682.
[Mey 2003] Mey, J.; Babiuk, R.P.; Clugston, R.; Zhang, W.; Greer, J.J. Retinal dehydrogenase-2 is inhibited by compounds that induce congenital diaphragmatic hernias in rodents (2003), Am. J. Pathol., 162, 673-679.
[Gagnon 2003] Gagnon, I.; Duester, G.; Bhat, P.V. Enzymatic characterization of recombinant mouse retinal dehydrogenase type 1 (2003), Biochem. Pharmacol., 65, 1685-1690.
[Bateman 2003] Bateman, O.A.; Purkiss, A.G.; van Montfort, R.; Slingsby, C.; Graham, C.; Wistow, G. Crystal structure of eta-crystallin: adaptation of a class 1 aldehyde dehydrogenase for a new role in the eye lens (2003), Biochemistry, 42, 4349-4356.
[Duester 2003] Duester, G.; Mic, F.A.; Molotkov, A. Cytosolic retinoid dehydrogenases govern ubiquitous metabolism of retinol to retinaldehyde followed by tissue-specific metabolism to retinoic acid (2003), Chem. Biol. Interact., 143-144, 201-210.
[Yamauchi 2002] Yamauchi, K.; Nakajima, J. Effect of coenzymes and thyroid hormones on the dual activities of Xenopus cytosolic thyroid-hormone-binding protein (xCTBP) with aldehyde dehydrogenase activity (2002), Eur. J. Biochem., 269, 2257-2264.
[Sladek 2003] Sladek, N.E. Human aldehyde dehydrogenases: Potential pathological, pharmacological, and toxicological impact (2003), J. Biochem. Mol. Toxicol., 17, 7-23.
[Montplaisir 2002] Montplaisir, V.; Lan, N.C.; Guimond, J.; Savineau, C.; Bhat, P.V.; Mader, S. Recombinant class I aldehyde dehydrogenases specific for all-trans- or 9-cis-retinal (2002), J. Biol. Chem., 277, 17486-17492.
[BRENDA reference 656159] BRENDA reference 656159 
[Bordelon 2004] Bordelon, T.; Montegudo, S.K.; Pakhomova, S.; Oldham, M.L.; Newcomer, M.E. A disorder to order transition accompanies catalysis in retinaldehyde dehydrogenase type II (2004), J. Biol. Chem., 279, 43085-43091.
[Moreb 2005] Moreb, J.S.; Gabr, A.; Vartikar, G.R.; Gowda, S.; Zucali, J.R.; Mohuczy, D. Retinoic acid down-regulates aldehyde dehydrogenase and increases cytotoxicity of 4-hydroperoxycyclophosphamide and acetaldehyde (2005), J. Pharmacol. Exp. Ther., 312, 339-345.
[Dupe 2003] Dupe, V.; Matt, N.; Garnier, J.M.; Chambon, P.; Mark, M.; Ghyselinck, N.B. A newborn lethal defect due to inactivation of retinaldehyde dehydrogenase type 3 is prevented by maternal retinoic acid treatment (2003), Proc. Natl. Acad. Sci. USA, 100, 14036-14041.
[Everts 2005] Everts, H.B.; Sundberg, J.P.; Ong, D.E. Immunolocalization of retinoic acid biosynthesis systems in selected sites in rat (2005), Exp. Cell Res., 308, 309-319.
[Graham 2006] Graham, C.E.; Brocklehurst, K.; Pickersgill, R.W.; Warren, M.J. Characterization of retinaldehyde dehydrogenase 3 (2006), Biochem. J., 394, 67-75.
[Fujiwara 2006] Fujiwara, K.; Maekawa, F.; Kikuchi, M.; Takigami, S.; Yada, T.; Yashiro, T. Expression of retinaldehyde dehydrogenase (RALDH)2 and RALDH3 but not RALDH1 in the developing anterior pituitary glands of rats (2006), Cell Tissue Res., 328, 129-135.
[Molotkov 2005] Molotkov, A.; Molotkova, N.; Duester, G. Retinoic acid generated by Raldh2 in mesoderm is required for mouse dorsal endodermal pancreas development (2005), Dev. Dyn., 232, 950-957.
[Ribes 2006] Ribes, V.; Wang, Z.; Dolle, P.; Niederreither, K. Retinaldehyde dehydrogenase 2 (RALDH2)-mediated retinoic acid synthesis regulates early mouse embryonic forebrain development by controlling FGF and sonic hedgehog signaling (2006), Development, 133, 351-361.
[Vermot 2006] Vermot, J.; Messaddeq, N.; Niederreither, K.; Dierich, A.; Dolle, P. Rescue of morphogenetic defects and of retinoic acid signaling in retinaldehyde dehydrogenase 2 (Raldh2) mouse mutants by chimerism with wild-type cells (2006), Differentiation, 74, 661-668.
[Huq 2006] Huq, M.D.; Tsai, N.P.; Gupta, P.; Wei, L.N. Regulation of retinal dehydrogenases and retinoic acid synthesis by cholesterol metabolites (2006), EMBO J., 25, 3203-3213.
[Ruehl 2006] Ruehl, R.; Fritzsche, B.; Vermot, J.; Niederreither, K.; Neumann, U.; Schmidt, A.; Schweigert, F.J.; Dolle, P. Regulation of expression of the retinoic acid-synthesising enzymes retinaldehyde dehydrogenases in the uteri of ovariectomised mice after treatment with oestrogen, gestagen and their combination (2006), Reprod. Fertil. Dev., 18, 339-345.
[Rahman 2006] Rahman, F.B.; Yamauchi, K. Uncompetitive inhibition of Xenopus laevis aldehyde dehydrogenase 1A1 by divalent cations (2006), Zool. Sci., 23, 239-244.
[Belyaeva 2008] Belyaeva, O.V.; Korkina, O.V.; Stetsenko, A.V.; Kedishvili, N.Y. Human retinol dehydrogenase 13 (RDH13) is a mitochondrial short-chain dehydrogenase/reductase with a retinaldehyde reductase activity (2008), FEBS J., 275, 138-147.
[Marchitti 2007] Marchitti, S.A.; Deitrich, R.A.; Vasiliou, V. Neurotoxicity and metabolism of the catecholamine-derived 3,4-dihydroxyphenylacetaldehyde and 3,4-dihydroxyphenylglycolaldehyde: the role of aldehyde dehydrogenase (2007), Pharmacol. Rev., 59, 125-150.
[Alnouti 2008] Alnouti, Y.; Klaassen, C.D. Tissue distribution, ontogeny, and regulation of aldehyde dehydrogenase (Aldh) enzymes mRNA by prototypical microsomal enzyme inducers in mice (2008), Toxicol. Sci., 101, 51-64.
[Collard 2007] Collard, F.; Vertommen, D.; Fortpied, J.; Duester, G.; Van Schaftingen, E. Identification of 3-deoxyglucosone dehydrogenase as aldehyde dehydrogenase 1A1 (retinaldehyde dehydrogenase 1) (2007), Biochimie, 89, 369-373.
[Fujiwara 2007] Fujiwara, K.; Kikuchi, M.; Takigami, S.; Kouki, T.; Yashiro, T. Expression of retinaldehyde dehydrogenase 1 in the anterior pituitary glands of adult rats (2007), Cell Tissue Res., 329, 321-327.
[Liang 2008] Liang, D.; Zhang, M.; Bao, J.; Zhang, L.; Xu, X.; Gao, X.; Zhao, Q. Expressions of Raldh3 and Raldh4 during zebrafish early development (2008), Gene Expr. Patterns, 8, 248-253.
[Kern 2007] Kern, J.; Schrage, K.; Koopmans, G.C.; Joosten, E.A.; McCaffery, P.; Mey, J. Characterization of retinaldehyde dehydrogenase-2 induction in NG2-positive glia after spinal cord contusion injury (2007), Int. J. Dev. Neurosci., 25, 7-16.
[Golz 2008] Golz, S.; Muehleisen, T.; Schulte, D.; Mey, J. Regulation of RALDH-1, RALDH-3 and CYP26A1 by transcription factors cVax/Vax2 and Tbx5 in the embryonic chick retina (2008), Int. J. Dev. Neurosci., 26, 435-445.
[Shimazaki 2007] Shimazaki, Y.; Kuroda, T. Direct analysis of retinal dehydrogenase activity on an electroblotting membrane following separation by non-denaturing two-dimensional electrophoresis (2007), J. Chromatogr. B, 860, 180-184.
[Kurth 2007] Kurth, I.; Thompson, D.A.; Ruether, K.; Feathers, K.L.; Chrispell, J.D.; Schroth, J.; McHenry, C.L.; Schweizer, M.; Skosyrski, S.; Gal, A.; Huebner, C.A. Targeted disruption of the murine retinal dehydrogenase gene Rdh12 does not limit visual cycle function (2007), Mol. Cell. Biol., 27, 1370-1379.
[Sima 2009] Sima, A.; Parisotto, M.; Mader, S.; Bhat, P.V. Kinetic characterization of recombinant mouse retinal dehydrogenase types 3 and 4 for retinal substrates (2009), Biochim. Biophys. Acta, 1790, 1660-1664.
[Ahrendt 2008] Ahrendt, M.; Hammerschmidt, S.I.; Pabst, O.; Pabst, R.; Bode, U. Stromal cells confer lymph node-specific properties by shaping a unique microenvironment influencing local immune responses (2008), J. Immunol., 181, 1898-1907.
[Huang 2009] Huang, J.; Bi, Y.; Zhu, G.H.; He, Y.; Su, Y.; He, B.C.; Wang, Y.; Kang, Q.; Chen, L.; Zuo, G.W.; Luo, Q.; Shi, Q.; Zhang, B.Q.; Huang, A.; Zhou, L.; Feng, T.; Luu, H.H.; Haydon, R.C.; He, T.C.; Tang, N. Retinoic acid signalling induces the differentiation of mouse fetal liver-derived hepatic progenitor cells (2009), Liver Int., 29, 1569-1581.
[Goswami 2009] Goswami, S.; Angkasekwinai, P.; Shan, M.; Greenlee, K.J.; Barranco, W.T.; Polikepahad, S.; Seryshev, A.; Song, L.Z.; Redding, D.; Singh, B.; Sur, S.; Woodruff, P.; Dong, C.; Corry, D.B.; Kheradmand, F. Divergent functions for airway epithelial matrix metalloproteinase 7 and retinoic acid in experimental asthma (2009), Nat. Immunol., 10, 496-503.
[Elizondo 2009] Elizondo, G.; Medina-Diaz, I.M.; Cruz, R.; Gonzalez, F.J.; Vega, L. Retinoic acid modulates retinaldehyde dehydrogenase 1 gene expression through the induction of GADD153-C/EBPbeta interaction (2009), Biochem. Pharmacol., 77, 248-257.
[Kot-Leibovich 2009] Kot-Leibovich, H.; Fainsod, A. Ethanol induces embryonic malformations by competing for retinaldehyde dehydrogenase activity during vertebrate gastrulation (2009), Dis. Model. Mech., 2, 295-305.
[Fujiwara 2009] Fujiwara, K.; Kikuchi, M.; Horiguchi, K.; Kusumoto, K.; Kouki, T.; Kawanishi, K.; Yashiro, T. Estrogen receptor alpha regulates retinaldehyde dehydrogenase 1 expression in rat anterior pituitary cells (2009), Endocr. J., 56, 963-973.
[Kirschner 2010] Kirschner, R.D.; Rother, K.; Mueller, G.A.; Engeland, K. The retinal dehydrogenase/reductase retSDR1/DHRS3 gene is activated by p53 and p63 but not by mutants derived from tumors or EEC/ADULT malformation syndromes (2010), Cell Cycle, 9, 2177-2188.
[Bchini 2013a] Bchini, R.; Vasiliou, V.; Branlant, G.; Talfournier, F.; Rahuel-Clermont, S. Retinoic acid biosynthesis catalyzed by retinal dehydrogenases relies on a rate-limiting conformational transition associated with substrate recognition (2013), Chem. Biol. Interact., 202, 78-84.
[Wang 2011] Wang, C.; Kane, M.A.; Napoli, J.L. Multiple retinol and retinal dehydrogenases catalyze all-trans-retinoic acid biosynthesis in astrocytes (2011), J. Biol. Chem., 286, 6542-6553.
[Bchini 2013b] Bchini, R.; Vasiliou, V.; Branlant, G.; Talfournier, F.; Rahuel-Clermont, S. Retinoic acid biosynthesis catalyzed by retinal dehydrogenases relies on a rate-limiting conformational transition associated with substrate recognition (2013), Chem. Biol. Interact., 202, 78-84 .
[Zhang 2015] Zhang, M.; Liu, C.; Hu, M.Y.; Zhang, J.; Xu, P.; Li, F.; Zhong, Z.Y.; Liu, L.; Liu, X.D. High-fat diet enhanced retinal dehydrogenase activity, but suppressed retinol dehydrogenase activity in liver of rats (2015), J. Pharmacol. Sci., 127, 430-438 .
[Ito 2014] Ito, K.; Zolfaghari, R.; Hao, L.; Ross, A.C. Inflammation rapidly modulates the expression of ALDH1A1 (RALDH1) and vimentin in the liver and hepatic macrophages of rats in vivo (2014), Nutr. Metab., 11, 54 .
[Xu 2018] Xu, J.; Zhang, M.; Zhang, X.; Yang, H.; Sun, B.; Wang, Z.; Zhou, Y.; Wang, S.; Liu, X.; Liu, L. Contribution of hepatic retinaldehyde dehydrogenase induction to impairment of glucose metabolism by high-fat-diet feeding in C57BL/6J mice (2018), Basic Clin. Pharmacol. Toxicol., 123, 539-548 .
[Ma 2020] Ma, Z.; Jiang, L.; Li, G.; Liang, D.; Li, L.; Liu, L.; Jiang, C. Design, synthesis of 1,3-dimethylpyrimidine-2,4-diones as potent and selective aldehyde dehydrogenase 1A1 (ALDH1A1) inhibitors with glucose consumption improving activity (2020), Bioorg. Chem., 101, 103971 .
[BRENDA reference 762796] BRENDA reference 762796 
[Bui 2021] Bui, T.B.C.; Nosaki, S.; Kokawa, M.; Xu, Y.; Kitamura, Y.; Tanokura, M.; Hachimura, S.; Miyakawa, T. Evaluation of spice and herb as phyto-derived selective modulators of human retinaldehyde dehydrogenases using a simple in vitro method (2021), Biosci. Rep., 41, BSR20210491 .
[Jimenez 2019] Jimenez, R.; Pequerul, R.; Amor, A.; Lorenzo, J.; Metwally, K.; Aviles, F.X.; Pares, X.; Farres, J. Inhibitors of aldehyde dehydrogenases of the 1A subfamily as putative anticancer agents kinetic characterization and effect on human cancer cells (2019), Chem. Biol. Interact., 306, 123-130 .
[Farazuddin 2019] Farazuddin, M.; Goel, R.R.; Kline, N.J.; Landers, J.J.; O'Konek, J.J.; Baker, J.R. Nanoemulsion adjuvant augments retinaldehyde dehydrogenase activity in dendritic cells via MyD88 pathway (2019), Front. Immunol., 10, 916 .
[Jung 2017] Jung, K.; Hong, S.H.; Ngo, H.P.; Ho, T.H.; Ahn, Y.J.; Oh, D.K.; Kang, L.W. Crystal structures of an atypical aldehyde dehydrogenase having bidirectional oxidizing and reducing activities (2017), Int. J. Biol. Macromol., 105, 816-824 .
[Thangavelu 2019] Thangavelu, G.; Lee, Y.C.; Loschi, M.; Schaechter, K.M.; Feser, C.J.; Koehn, B.H.; Nowak, E.C.; Zeiser, R.; Serody, J.S.; Murphy, W.J.; Munn, D.H.; Chambon, P.; Noelle, R.J.; Blazar, B.R. Dendritic cell expression of retinal aldehyde dehydrogenase-2 controls graft-versus-host disease lethality (2019), J. Immunol., 202, 2795-2805 .
[Buchman 2017] Buchman, C.D.; Hurley, T.D. Inhibition of the aldehyde dehydrogenase 1/2 family by psoralen and coumarin derivatives (2017), J. Med. Chem., 60, 2439-2455 .
[Wang 2017] Wang, B.; Chen, X.; Wang, Z.; Xiong, W.; Xu, T.; Zhao, X.; Cao, Y.; Guo, Y.; Li, L.; Chen, S.; Huang, S.; Wang, X.; Fang, M.; Shen, Z. Aldehyde dehydrogenase 1A1 increases NADH levels and promotes tumor growth via glutathione/dihydrolipoic acid-dependent NAD+ reduction (2017), Oncotarget, 8, 67043-67055 .
[Park 2017] Park, J.W.; Jung, K.H.; Lee, J.H.; Moon, S.H.; Cho, Y.S.; Lee, K.H. Inhibition of aldehyde dehydrogenase 1 enhances the cytotoxic effect of retinaldehyde on A549 cancer cells (2017), Oncotarget, 8, 99382-99393 .
[BRENDA reference 763752] BRENDA reference 763752